Genetics/ other/ based on similarity

Organism: Bacillus subtilis 168
Source: SubtiWiki functional category

Genes and their functions:
- bstC (BSU_10860): unknown
   product: bacillithiol S-transferase
- hit (BSU_10030): cell-cycle regulation
   product: Hit-like protein involved in cell-cycle regulation
- xseA (BSU_24300): unknown
   reaction: Exonucleolytic cleavage in either 5'- to 3'- or 3'- to 5'-direction to yield nucleoside 5'-phosphates (according to UniProt)
   localization: cytoplasm (according to Swiss-Prot),  Cytoplasm (Homogeneous) [PMID 16479537]
- xseB (BSU_24290): unknown
   reaction: Exonucleolytic cleavage in either 5'- to 3'- or 3'- to 5'-direction to yield nucleoside 5'-phosphates (according to UniProt)
   localization: cytoplasm (according to Swiss-Prot), Cytoplasm (Homogeneous) [PMID 16479537]
- yonN (BSU_21050): untwisting of the DNA double helix
   product: DNA-binding protein HU 2
   reaction: yonN-mediated untwisting of the DNA stimulates nth endonuclease activity at AP sites [PMID 21954439]
- yorS (BSU_20270): unknown
- yqhH (BSU_24580): unknown
- ytxK (BSU_29480): DNA modification
   product: similar to SAM-dependent DNA-methyltransferase
- ywqA (BSU_36280): unknown

Parent categories: Information processing > Genetics
